A lipid-related gene of Caenorhabditis elegans (LIPID MAPS Proteome Database).

EC Number: 3.1.-.-
Similarity: Belongs to the glycerophosphoryl diester phosphodiesterase family. {ECO:0000305}.
Similarity: Contains 1 CBM20 (carbohydrate binding type-20) domain. {ECO:0000255 PROSITE-ProRule:PRU00594}.
Similarity: Contains 1 GP-PDE domain. {ECO:0000305}.
Reactome pathways: Glycerophospholipid biosynthesis; Hydrolysis of LPC; Hydrolysis of LPE; Phospholipid metabolism
GO function: phosphoric diester hydrolase activity (IEA); starch binding (IEA)
GO process: lipid metabolic process (IEA)
Domains: Carbohydrate binding module family 20; Carbohydrate-binding-like fold; Immunoglobulin-like fold; PLC-like phosphodiesterase, TIM beta/alpha-barrel domain

This is K10B3.6, Protein K10B3.6 (Caenorhabditis elegans).